iCstr1116FB23 (BioModels MODEL2304270004): Glyoxylate and dicarboxylate metabolism
Organism: Corynebacterium striatum
22 reactions and 25 genes.

reaction | equation | compartment | EC | gene rule | PMID
Acetyl-CoA C-acetyltransferase | 2 Acetyl-CoA ⇌ Acetoacetyl-CoA + CoA | default | 2.3.1.9 | I6I73_08325 or I6I73_03375 or I6I73_04590 | -
Catalase | 2 Hydrogen peroxide → 2 H2O + O2 | default | 1.11.1.21, 1.11.1.6 | I6I73_06670 | -
Formyl coa hydrolase | Formyl-CoA(4-) + H2O → CoA + Formate + H+ | default | 3.1.2.10 | I6I73_00665 | -
Formate dehydrogenase | Formate + NAD+ → CO2 + NADH | default | 1.2.1.2 | I6I73_05560 or (I6I73_02900 and I6I73_02905) | -
FORAMD | Formamide + H2O → Formate + Ammonium | default | 3.5.1.49 | - | -
Glycolaldehyde dehydrogenase | Glycolaldehyde + H2O + NAD+ → Glycolate + 2 H+ + NADH | default | 1.2.1.21 | I6I73_09120 | -
Glycolate oxidase | Glycolate + O2 → Glyoxylate + Hydrogen peroxide | default | 1.1.3.15 | I6I73_02640 | -
Glyoxalate carboligase | 2 Glyoxylate + H+ → 2-Hydroxy-3-oxopropanoate + CO2 | default | 4.1.1.47 | I6I73_04325 | -
Tartronate semialdehyde reductase | 2-Hydroxy-3-oxopropanoate + H+ + NADH ⇌ (R)-Glycerate + NAD+ | default | 1.1.1.-, 1.1.1.60 | - | -
Glycerate kinase | ATP + (R)-Glycerate → 3-Phospho-D-glycerate + ADP + H+ | default | 2.7.1.31 | I6I73_11920 | -
Glycerate kinase | ATP + (R)-Glycerate → D-Glycerate 2-phosphate + ADP + H+ | default | 2.7.1.165, 2.7.1.31 | I6I73_11920 | -
Glycolate dehydrogenase (NAD) | Glyoxylate + H+ + NADH → Glycolate + NAD+ | default | 1.1.1.26, 1.1.1.29, 1.1.1.79 | I6I73_10755 or I6I73_06050 | -
Glycolate dehydrogenase (NADP) | Glyoxylate + H+ + NADPH → Glycolate + NADP+ | default | 1.1.1.79 | I6I73_10755 | -
Glutamine synthetase | ATP + L-Glutamate + Ammonium → ADP + L-Glutamine + H+ + Phosphate | default | 6.3.1.2 | I6I73_11335 or I6I73_11400 | -
Hydroxypyruvate reductase (NADH) | H+ + Hydroxypyruvate + NADH → (R)-Glycerate + NAD+ | default | 1.1.1.26, 1.1.1.29, 1.1.1.81 | I6I73_10755 | -
Hydroxypyruvate reductase (NADPH) | H+ + Hydroxypyruvate + NADPH → (R)-Glycerate + NADP+ | default | 1.1.1.79, 1.1.1.81 | I6I73_10755 | -
Malate dehydrogenase | L-Malate + NAD+ ⇌ H+ + NADH + Oxaloacetate | default | 1.1.1.299, 1.1.1.37 | I6I73_08205 or I6I73_10645 | -
Citrate synthase | Acetyl-CoA + H2O + Oxaloacetate → Citrate + CoA + H+ | default | 2.3.3.1, 2.3.3.16, 2.3.3.3 | I6I73_03830 | -
Propionyl-CoA carboxylase | ATP + Bicarbonate + Propanoyl-CoA → ADP + H+ + (S)-Methylmalonyl-CoA + Phosphate | default | 6.4.1.3 | I6I73_04760 and I6I73_04805 | -
Glycine hydroxymethyltransferase, reversible | L-Serine + 5,6,7,8-Tetrahydrofolate ⇌ Glycine + H2O + 5,10-Methylenetetrahydrofolate | default | 2.1.2.1 | I6I73_03085 | -
Glycine Cleavage System | Glycine + NAD+ + 5,6,7,8-Tetrahydrofolate → CO2 + 5,10-Methylenetetrahydrofolate + NADH + Ammonium | default | 1.4.4.2, 1.8.1.4, 2.1.2.10 | I6I73_11425 or I6I73_11430 or I6I73_11435 or (I6I73_11425 and I6I73_11435) | -
Glycine cleavage system, cytosol | CO2 + 5,10-Methylenetetrahydrofolate + NADH + Ammonium → Glycine + NAD+ + 5,6,7,8-Tetrahydrofolate | default | 1.4.4.2, 1.8.1.4, 2.1.2.10 | I6I73_11430 | -